Organism: Rhodococcus opacus (Nocardia opaca)

Member: 4-nitrophenol 4-monooxygenase/4-nitrocatechol 2-monooxygenase, oxygenase component, gene npcA, UniProt Q6F4M8, EC 1.14.13.166, 1.14.13.29
  4-nitrophenol + NADH + O2 + H(+) = 4-nitrocatechol + NAD(+) + H2O [RHEA:12568] PMID:9647818
  4-nitrocatechol + NADPH + O2 = 2-hydroxy-1,4-benzoquinone + nitrite + NADP(+) + H2O [RHEA:34307] PMID:9647818
  4-nitrocatechol + NADH + O2 = 2-hydroxy-1,4-benzoquinone + nitrite + NAD(+) + H2O [RHEA:34311] PMID:9647818
  Cofactors: FAD
  Regulation: Inhibited by methimazole.
  Function: Involved in the degradation of para-nitrophenol (4-NP). Catalyzes both the initial hydroxylation of 4-NP to produce 4-nitrocatechol (4-NCA) and the subsequent oxidative release of the nitro group from 4-NCA to produce 2-hydroxy-1,4-benzoquinone. It can also use 4-nitroresorcinol as substrate with a rate of nitrite release similar to that observed with the two physiological substrates, 4-PN and 4-NCA.
Member: 4-nitrophenol 4-monooxygenase/4-nitrocatechol 2-monooxygenase, reductase component, gene npcB, UniProt Q6F4M9, EC 1.14.13.166, 1.14.13.29
  4-nitrophenol + NADH + O2 + H(+) = 4-nitrocatechol + NAD(+) + H2O [RHEA:12568] PMID:9647818
  4-nitrocatechol + NADPH + O2 = 2-hydroxy-1,4-benzoquinone + nitrite + NADP(+) + H2O [RHEA:34307] PMID:9647818
  4-nitrocatechol + NADH + O2 = 2-hydroxy-1,4-benzoquinone + nitrite + NAD(+) + H2O [RHEA:34311] PMID:9647818
  Regulation: Inhibited by methimazole.
  Function: Involved in the degradation of para-nitrophenol (4-NP). Catalyzes both the initial hydroxylation of 4-NP to produce 4-nitrocatechol (4-NCA) and the subsequent oxidative release of the nitro group from 4-NCA to produce 2-hydroxy-1,4-benzoquinone. It can also use 4-nitroresorcinol as substrate with a rate of nitrite release similar to that observed with the two physiological substrates, 4-PN and 4-NCA.
Member: Hydroxyquinol 1,2-dioxygenase, gene npcC, UniProt Q6F4M7, EC 1.13.11.37
  benzene-1,2,4-triol + O2 = maleylacetate + 2 H(+) [RHEA:35595]
  Cofactors: Fe(3+)
  Function: Involved in the degradation of para-nitrophenol (4-NP). Catalyzes the conversion of hydroxyquinol to malelylacetate.

Pathway: Aromatic compound metabolism in Rhodococcus opacus (Nocardia opaca).
